Caption: (A) EGFR structure and mutations. EGFR consists of three domains namely an extracellular domain, a transmembrane domain, and an intracellular domain. The extracellular domain consists of four subunits that are responsible for binding to the ligand and resulting in dimerization. This results in downstream signaling. The intracellular domain consists of tyrosine kinase (TK) and a regulatory domain (RD), which are responsible for regulating the signaling and physiological process of the EGFR. The TK domain consists of an exon (18–21) that shows mutation. The mutations mainly occur at T790M and L858R. (B) Mechanism of inhibiting EGFR. When an EGF ligand binds to the PTK site, it results in the activation of the downstream signalling. Two different pathways are possible. It can activate PI3K pathway or the RAS pathway. PI3K results in the conversion of PIP2 to PIP3, which is further followed by the activation of mTOR and AKT, whereas RAS activation results in the activation of RAF and MEK. Also, there can be activation of JAK-STAT pathway. Whichever pathway it follows, there’s an increase in the cell proliferation, differentiation, and apoptosis of the cell. In cancer, these downstream signaling are enhanced and hence there is uncontrolled cell growth. Therefore, pyrimidine analogues are found to inhibit the PTK site where the EGF ligand binds and results in decreasing the downstream signaling. This reduction in downstream signaling helps in reducing the cell proliferation and differentiation of cancerous cell.
Paper: A Review on Fused Pyrimidine Systems as EGFR Inhibitors and Their Structure–Activity Relationship. Tanuja T. Yadav, et al. Front Chem. 2022;10:861288. PMC9234326, F1
Pathway figure: Review on Fused Pyrimidine Systems as EGFR Inhibitors and Their Structure–Activity Relationship
